RGS10 (regulator of G-protein signaling 10)
Signalling relations curated in SPIKE. Organism: Homo sapiens.

- Interacts with: SAP18 (Y2H) [PMID 17145710, 17353931]; EIF6 (Y2H) [PMID 17145710, 17353931]; ACP6 (IP) [PMID 17353931]; ARF6 (Y2H) [PMID 17145710]; GNAI1 (IP) [PMID 16189514]; GNAZ (IP) [PMID 16189514]